A KEGG ortholog group

Functional classification
KEGG Orthology (KO) > Not Included in Pathway or Brite > Unclassified: metabolism > Enzymes with EC numbers
Enzymes > 4. Lyases > 4.2  Carbon-oxygen lyases > 4.2.3  Acting on phosphates > 4.2.3.170  this ortholog

Name of this ortholog: 4-epi-cubebol synthase
KEGG ortholog K23030
EC: 4.2.3.170

References
Rabe P et al. Mechanistic investigations on six bacterial terpene cyclases. Beilstein J Org Chem 12:1839-1850 (2016) doi:10.3762/bjoc.12.173
